JUN-TCF4-CTNNB1 complex

Organism: Homo sapiens

Subunits:
Catenin beta-1 (CTNNB1, UniProt P35222). Involved in signal transduction through the Wnt pathway. Nuclear beta-catenin it involved in transcriptional regulation by association with transcription factors of the TCF/LEF family
Transcription factor AP-1 (JUN, UniProt P05412). Transcription factor that recognizes and binds to the enhancer heptamer motif 5'-TGA[CG]TCA-3'. Promotes activity of NR5A1 when phosphorylated by HIPK3 leading to increased steroidogenic gene expression upon cAMP signaling pathway stimulation. Involved in activated KRAS-mediated transcriptional activation of USP28 in colorectal cancer (CRC) cells (PubMed:24623306). Binds to the USP28 promoter in colorectal cancer (CRC) cells (PubMed:24623306).
Transcription factor 4 (TCF4, UniProt P15884). Transcription factor that binds to the immunoglobulin enchancer Mu-E5/KE5-motif. Involved in the initiation of neuronal differentiation. Activates transcription by binding to the E box (5'-CANNTG-3'). Binds to the E-box present in the somatostatin receptor 2 initiator element (SSTR2-INR) to activate transcription (By similarity). Preferentially binds to either 5'-ACANNTGT-3' or 5'-CCANNTGG-3'.